Slc5a1 (MGI:MGI:107678)
Organism: Mus musculus
Type: Gene Ontology causal activity model

Annotated activities:
- Slc5a1 has D-glucose transmembrane transporter activity [mutant phenotype: PMID 10997927]
- Slc5a1 has D-glucose:sodium symporter activity [sequence orthology: GO_REF:0000008]
- Slc5a1 acts causally upstream of or within D-glucose transmembrane transport [sequence orthology: GO_REF:0000008]
- Slc5a1 acts causally upstream of or within metanephros development [mutant phenotype: PMID 10997927]
- Slc5a1 acts causally upstream of or within intestinal absorption [direct assay: PMID 15601832]
Other statements:
- Slc5a1 (located in apical plasma membrane) [direct assay: PMID 1702069]
- Slc5a1 (located in brush border) [direct assay: PMID 15601832]